Organism: Mus musculus

Components:
- Cdk11b (Cyclin-dependent kinase 11B, UniProt P24788-2)
- Ccnl2 (Cyclin-L2, UniProt Q9JJA7)

EC: 2.7.11.22
Evidence: biological system reconstruction evidence based on homology evidence used in manual assertion (ECO:0005610)

Complex: Cyclin L2-CDK11B(p58) complex
Complex Portal accession: CPX-353

Cyclin-dependent protein kinase complex. Appears to be involved in early events in the establishment of the centromere protection machinery and is required for centrosome maturation and centriole duplication, including sister chromatid cohesion. Also plays a role in apoptosis, apparently by phosphorylating and down-regulating members of the BCL-2 family of proteins. The p58 isoform of CDK11B is expressed during G2 and M phases, upon activation of an internal ribosome entry site present in the CDK11 mRNA.

Properties: CDKs have a two-lobed structure. The amino-terminal lobe contains beta-sheets, the carboxy-terminal lobe is rich in alpha-helices, and the active site is sandwiched in-between. In the cyclin-free, monomeric form the CDK catalytic cleft is closed by a region known as the T-loop, preventing enzymatic activity. Cyclin binding leads to a conformational change, enabling activation of catalytic activity.

Gene Ontology: regulation of apoptotic process (GO:0042981); regulation of centrosome cycle (GO:0046605); cyclin-dependent protein kinase holoenzyme complex (GO:0000307); regulation of cell cycle (GO:0051726); protein kinase activity (GO:0004672); cyclin-dependent protein serine/threonine kinase activity (GO:0004693)